Pathway: D-alanine biosynthesis
Organism: Campylobacter curvus (strain 525.92)

Class: Amino-acid biosynthesis

Sub-pathway: D-alanine from L-alanine
Step 1 of 1: Alanine racemase, gene alr (Ccur92_13660), UniProt A7GZM8, EC 5.1.1.1
  L-alanine = D-alanine [RHEA:20249]
  Cofactors: pyridoxal 5'-phosphate
  Function: Catalyzes the interconversion of L-alanine and D-alanine. May also act on other amino acids.
  Evidence for the pathway: by sequence model
